Ptc6p is Saccharomyces cerevisiae pyruvate dehydrogenase phosphatase
Organism: Saccharomyces cerevisiae S288C
Type: Gene Ontology causal activity model

Activities:
1. [pyruvate dehydrogenase (acetyl-transferring)]-phosphatase activity, enabled by PTC6 [PMID 18180296, PMID 28539364]
   input: PDA1 [PMID 28539364]

Gene products: PDA1, PTC6